MNXR205335: reaction in the MetaNetX namespace

Reaction: 19-Hydroxyandrostenedione + O2 = H2O2 + 19-oxo-androst-4-ene-3,17-dione
Mass and charge balanced.
Compounds:
- 19-Hydroxyandrostenedione (MNXM1560479; vmhM:M00431), C19H26O3, charge 0, SMILES C[C@]12CC[C@H]3[C@@H](CCC4CC(=O)C=C[C@@]43CO)[C@@H]1CCC2=O
- O2 (MNXM735438; chebi:15379), O2, charge 0, SMILES O=O
- H2O2 (MNXM732620; chebi:16240), H2O2, charge 0, SMILES [H]OO[H]
- 19-oxo-androst-4-ene-3,17-dione (MNXM733932; chebi:799), C19H24O3, charge 0, SMILES C[C@]12CC[C@H]3[C@@H](CCC4=CC(=O)CC[C@@]43C=O)[C@@H]1CCC2=O

The same reaction in each source database:
- VMH HMR_2033: O2 + 19-Hydroxyandrostenedione => Hydrogen peroxide + 19-Oxoandrostenedione
